Crtc2 (MGI:MGI:1921593)
GO-CAM causal activity model. Organism: Mus musculus.

Annotated activities:
- Crtc2 acts causally upstream of or within obsolete histone H3-K9 acetylation (occurs in hepatocyte; input G6pc1; input Pck1) [PMID 24051374]
- Crtc2 acts causally upstream of or within positive regulation of transcription by RNA polymerase II [PMID 24674967]
- Crtc2 has protein binding; input Kat2b; occurs in hepatocyte [PMID 24051374]
Other statements:
- Crtc2 (located in cytoplasm (part of skeletal muscle)) [PMID 24674967]
- Crtc2 (located in cytoplasm) [PMID 16684769]
- Crtc2 (located in nucleus (part of bone marrow macrophage)) [PMID 24768298]
- Crtc2 (located in nucleus (part of skeletal muscle)) [PMID 24674967]
- Crtc2 (located in nucleus) [PMID 16684769]